# Iomeprol (JAN/USAN/INN)
KEGG drug D01719
Also called: Iomervu (TN); Iomeron 300 (TN)

Properties:
Formula: C17H22I3N3O8
Exact mass: 776.8541
Mol weight: 777.08

Efficacy:
Diagnostic aid (radiopaque medium)

Classification:
Anatomical Therapeutic Chemical (ATC) classification > V VARIOUS > V08 CONTRAST MEDIA > V08A X-RAY CONTRAST MEDIA, IODINATED > V08AB Watersoluble, nephrotropic, low osmolar X-ray contrast media > V08AB10 Iomeprol
Therapeutic category of drugs in Japan > 7  Agents not mainly for therapeutic purpose > 72  Intracorporeal diagnostic agents > 721  X-ray contrast media > 7219  Others
New drug approvals in the USA [br08319.html] > New molecular entities and new therapeutic biological products

Comment:
Therapeutic category: 7219
ATC code: V08AB10
Product: D01719<JP>

Cross-references:
CAS: 78649-41-9
PubChem: 7848782
ChEBI: 31710
LigandBox: D01719
NIKKAJI: J277.762B
